s1pr4 (ZFIN:ZDB-GENE-050506-8)
GO-CAM causal activity model. Organism: Danio rerio.

Annotated activities:
- s1pr4 acts causally upstream of or within neutrophil chemotaxis [PMID 27399967]